nup37 (ZFIN:ZDB-GENE-040718-363)
GO-CAM causal activity model. Organism: Danio rerio.

Annotated activities:
- nup37 acts causally upstream of or within heart development [mutant phenotype: PMID 28611029]